Organism: Homo sapiens
Source: CORUM
Cell line: HEK293 cells
Purification: anti tag coimmunoprecipitation; fluorescent resonance energy transfer
Reference: PMID 32643828

Subunits (2):
- STXBP1 (syntaxin binding protein 1): Syntaxin-binding protein 1
- STX1A (syntaxin 1A): Syntaxin-1A

Complex: STX1A-STXBP1 complex
Functions: synaptic vesicle priming
